Possible Homo sapiens genes, matched automatically to the figure's text: MTOR, APOC1, APOE, CCL2, CTSB, CTSD, PSAP, MMP9, TIMD4, ABCA1

Caption: PSAP in Atherosclerosis (AS). PSAP regulates macrophage function in atherosclerosis (AS) by a dual mechanism. (Left) Intracellularly, PSAP is processed into mature saposins by Cathepsin D (CTSD) to regulate sphingolipid degradation; its functional abnormalities (e.g., reduced CTSD activity) lead to the accumulation of glycosphingolipids and cholesterol in lysosomes, impeding ABCA1-mediated cholesterol efflux and accelerating foam cell formation. In addition, PSAP is co-expressed with APOE, APOC1, CCL2, CTSB, CTSD and MMP9, which play important roles in plaque inflammation. Furthermore, PSAP promotes macrophage inflammation via the mTOR/S6K1 pathway, and inhibition of mTOR/S6K1 reduces inflammatory responses and plaque volume in APOE-/- mice, while PSAP deficiency suppresses macrophage glycolysis and oxidative phosphorylation to inhibit inflammatory activation of macrophages. (Right) Extracellularly, PSAP+ efferocytic extracellular vesicles (Effero-EVs) released by efferocytes bind to GPR37 on macrophages, activating ERK signaling and increasing c-Fos expression, which upregulates Tim4 to enhance apoptotic cell clearance. This process reduces plaque necrosis and increases collagen deposition. Advanced plaques with impaired efferocytosis exhibit necrotic core expansion and thin fibrous caps. Targeting PSAP may stabilize plaques by balancing inflammatory and efferocytic pathways. Created with BioRender.com
Paper: Prosaposin: A Multifaceted Protein Orchestrating Biological Processes and Diseases. Xin Li, et al. Cells. 2025 Aug;14(15). PMC12345702, F5
Pathway figure: PSAP in Atherosclerosis (AS)
